Organism: Homo sapiens

Receptors in cell-cell communication lists:
TNFRSF8 (Tumor necrosis factor receptor superfamily member 8): listed by Kirouac 2010

Ligand: Tumor necrosis factor (ligand) superfamily, member 8 (TNFSF8 / CD30L)